2'-3'-cGAMP(2-)
Type: small molecule
Organism: Homo sapiens
Identifier: CHEBI:143093

Curated causal relations that act on it:
1. CGAS (Cyclic GMP-AMP synthase) up-regulates the quantity of 2'-3'-cGAMP(2-) (small molecule) by chemical modification.
  Evidence (PMID 23258413): Cytosolic DNA induces interferons through the production of cyclic guanosine monophosphate-adenosine monophosphate (cyclic GMP-AMP, or cGAMP), which binds to and activates the adaptor protein STING. Through biochemical fractionation and quantitative mass spectrometry, we identified a cGAMP synthase (cGAS), which belongs to the nucleotidyltransferase family.
2. ATP(4-) (small molecule) up-regulates the quantity of 2'-3'-cGAMP(2-) (small molecule) as its precursor.
  Evidence (PMID 23258413): Cytosolic DNA induces interferons through the production of cyclic guanosine monophosphate-adenosine monophosphate (cyclic GMP-AMP, or cGAMP), which binds to and activates the adaptor protein STING. Through biochemical fractionation and quantitative mass spectrometry, we identified a cGAMP synthase (cGAS), which belongs to the nucleotidyltransferase family.
3. GTP(4-) (chemical) up-regulates the quantity of 2'-3'-cGAMP(2-) (small molecule) as its precursor.
  Evidence (PMID 23258413): Cytosolic DNA induces interferons through the production of cyclic guanosine monophosphate-adenosine monophosphate (cyclic GMP-AMP, or cGAMP), which binds to and activates the adaptor protein STING. Through biochemical fractionation and quantitative mass spectrometry, we identified a cGAMP synthase (cGAS), which belongs to the nucleotidyltransferase family.